Ortholog: type IV secretion system protein VirB6
KEGG ortholog K03201
Symbol: virB6, lvhB6

Pathways:
* Bacterial secretion system (map03070)

Functional classification:
* KEGG Orthology (KO) > Brite Hierarchies > Protein families: signaling and cellular processes > Secretion system
* Secretion system > Type IV secretion system > Conjugal DNA-protein transfer (VirB/D) protein

Cross-references:
* COG: COG3704
* TC: 3.A.7

References:
* Shirasu K et al. Characterization of the virB operon of an Agrobacterium tumefaciens Ti plasmid: nucleotide sequence and protein analysis. Mol Microbiol 4:1153-63 (1990) PMID:2233252
